# yxdL to yxeA operon

Organism: Bacillus subtilis 168
Source: SubtiWiki

Genes in order:
1. yxdL (BSU_39640): ABC transporter (ATP-binding protein)
2. yxdM (BSU_39630): ABC transporter (permease)
3. yxeA (BSU_39620): unknown

Activated by: yxdJ
